EC 2.3.2.10: UDP-N-acetylmuramoylpentapeptide-lysine N(6)-alanyltransferase

Other names: alanyl-transfer ribonucleate-uridine diphosphoacetylmuramoylpentapeptide transferase; UDP-N-acetylmuramoylpentapeptide lysine N(6)-alanyltransferase; uridine diphosphoacetylmuramoylpentapeptide lysine N(6)-alanyltransferase
Class: Transferases (EC 2.-.-.-) > Acyltransferases (EC 2.3.-.-) > Aminoacyltransferases (EC 2.3.2.-)
Reaction catalysed:
- UDP-N-acetyl-alpha-D-muramoyl-L-alanyl-gamma-D-glutamyl-L-lysyl-D-alanyl-D-alanine + L-alanyl-tRNA(Ala) = UDP-N-acetyl-alpha-D-muramoyl-L-alanyl-gamma-D-glutamyl-N(6)-(L-alanyl)-L-lysyl-D-alanyl-D-alanine + tRNA(Ala) + H(+)
Rhea reactions: UDP-N-acetyl-alpha-D-muramoyl-L-alanyl-gamma-D-glutamyl-L-lysyl-D-alanyl-D-alanine + L-alanyl-tRNA(Ala) = UDP-N-acetyl-alpha-D-muramoyl-L-alanyl-gamma-D-glutamyl-N(6)-(L-alanyl)-L-lysyl-D-alanyl-D-alanine + tRNA(Ala) + H(+) (RHEA:12432)
Comments:
- Also acts on L-seryl-tRNA(Ser).

Swiss-Prot proteins (1 in 1 organisms):
- Weissella viridescens (Lactobacillus viridescens): femX (Q9EY50)
